Organism: Burkholderia mallei (strain SAVP1)

Member: Lipoprotein signal peptidase, gene lspA (BMASAVP1_A2659), UniProt A1V6V3, EC 3.4.23.36
  Release of signal peptides from bacterial membrane prolipoproteins. Hydrolyzes -Xaa-Yaa-Zaa-|-(S,diacylglyceryl)Cys-, in which Xaa is hydrophobic (preferably Leu), and Yaa (Ala or Ser) and Zaa (Gly or Ala) have small, neutral side chains.
  Location: Cell inner membrane; Multi-pass membrane protein
  Function: This protein specifically catalyzes the removal of signal peptides from prolipoproteins.
  Evidence for the pathway: by sequence model

Pathway: lipoprotein biosynthesis (signal peptide cleavage) (protein modification) in Burkholderia mallei (strain SAVP1).
